Armcx1 (MGI:MGI:1925498)
GO-CAM causal activity model. Organism: Mus musculus.

Annotated activities:
- Armcx1 acts causally upstream of or within hematopoietic stem cell homeostasis [PMID 26880577]
- Armcx1 has no recorded molecular function [GO_REF:0000015]